Caur_3448 regulon
Chloroflexus aggregans DSM 9485, RegPrecise 3

Biological process: Sugar utilization
Regulator family: LacI
Regulator locus tag: Cagg_0275
Regulog: Caur_3448 - Chloroflexia
Regulator type: Transcription factor
Regulation mode: repressor
Size: 2 genes in 1 operons
Method: comparative genomics reconstruction; positions are relative to the first gene's start codon

Regulated operons:
Operon Caur_3448-ggtA
  Sites: CTACTTAACCGATTAAGTGG at -57 (score 6); GTGGTTAATCGGTTAAGTTA at -41 (score 4.8)
  Caur_3448 (Cagg_0275): Hypothetical sugar utilization transcriptional regulator , LacI family
  ggtA (Cagg_0274): Multiple sugar ABC transporter, ATP-binding protein, orthologs of ggtA-Synechocystis
